Organism: Trichlorobacter lovleyi (strain ATCC BAA-1151 / DSM 17278 / SZ) (Geobacter lovleyi)

Sub-pathway: dimethylallyl diphosphate from (2E)-4-hydroxy-3-methylbutenyl diphosphate
Step 1 of 1: 4-hydroxy-3-methylbut-2-enyl diphosphate reductase, gene ispH (Glov_2146), UniProt B3E441, EC 1.17.7.4
  isopentenyl diphosphate + 2 oxidized [2Fe-2S]-[ferredoxin] + H2O = (2E)-4-hydroxy-3-methylbut-2-enyl diphosphate + 2 reduced [2Fe-2S]-[ferredoxin] + 2 H(+) [RHEA:24488]
  dimethylallyl diphosphate + 2 oxidized [2Fe-2S]-[ferredoxin] + H2O = (2E)-4-hydroxy-3-methylbut-2-enyl diphosphate + 2 reduced [2Fe-2S]-[ferredoxin] + 2 H(+) [RHEA:24825]
  Cofactors: [4Fe-4S] cluster
  Function: Catalyzes the conversion of 1-hydroxy-2-methyl-2-(E)-butenyl 4-diphosphate (HMBPP) into a mixture of isopentenyl diphosphate (IPP) and dimethylallyl diphosphate (DMAPP). Acts in the terminal step of the DOXP/MEP pathway for isoprenoid precursor biosynthesis.
  Evidence for the pathway: by sequence model

Pathway: dimethylallyl diphosphate biosynthesis (isoprenoid biosynthesis) in Trichlorobacter lovleyi (strain ATCC BAA-1151 / DSM 17278 / SZ) (Geobacter lovleyi).
